Pathway figure: YTHDF2 Regulates Macrophage Polarization through NFKB and MAPK Signaling Pathway Inhibition or p53 Degradation
Paper: YTHDF2 Regulates Macrophage Polarization through NF-κB and MAPK Signaling Pathway Inhibition or p53 Degradation. Luhui Cai, et al. Dis Markers. 2022;2022:3153362. PMC9581620, F6

Caption: Role of m6A “reader” YTHDF2 in polarization of M1/M2 macrophages. YTHDF2 suppression promotes polarization of M1 cells via MAPK and NF-κB pathway activation. Moreover, depleting YTHDF2 stabilizes p53 mRNA and upregulates its expression, thereby inhibiting the polarization of M2 macrophages.
